Reaction: NADH (MNXM10) + 4,8,12-trimethyltridecanoyl-CoA (MNXM1104495) + propanoyl-CoA (MNXM1364266) + H(+) (MNXM1) + H2O2 (MNXM732620) = pristanoyl-CoA (MNXM1363884) + CoA (MNXM727276) + O2 (MNXM735438) + NAD(+) (MNXM8) + H2O (WATER)
Mass and charge balanced.
Compounds:
- NADH (MNXM10; chebi:57945), C21H27N7O14P2, charge -2, SMILES NC(=O)C1=CN([C@@H]2O[C@H](COP(=O)([O-])OP(=O)([O-])OC[C@H]3O[C@@H](N4C=NC5=C4N=CN=C5N)[C@H](O)[C@@H]3O)[C@@H](O)[C@H]2O)C=CC1
- 4,8,12-trimethyltridecanoyl-CoA (MNXM1104495; chebi:57351), C37H62N7O17P3S, charge -4, SMILES CC(C)CCCC(C)CCCC(C)CCC(=O)SCCNC(=O)CCNC(=O)[C@H](O)C(C)(C)COP(=O)([O-])OP(=O)([O-])OC[C@H]1O[C@@H](N2C=NC3=C2N=CN=C3N)[C@H](O)[C@@H]1OP(=O)([O-])[O-]
- propanoyl-CoA (MNXM1364266; chebi:57392), C24H36N7O17P3S, charge -4, SMILES CCC(=O)SCCNC(=O)CCNC(=O)[C@H](O)C(C)(C)COP(=O)([O-])OP(=O)([O-])OC[C@H]1O[C@@H](N2C=NC3=C2N=CN=C3N)[C@H](O)[C@@H]1OP(=O)([O-])[O-]
- H(+) (MNXM1; mnx:PROTON), H, charge 1, SMILES [H+]
- H2O2 (MNXM732620; chebi:16240), H2O2, charge 0, SMILES [H]OO[H]
- pristanoyl-CoA (MNXM1363884; chebi:77250), C40H68N7O17P3S, charge -4, SMILES CC(C)CCCC(C)CCCC(C)CCCC(C)C(=O)SCCNC(=O)CCNC(=O)[C@H](O)C(C)(C)COP(=O)([O-])OP(=O)([O-])OC[C@H]1O[C@@H](N2C=NC3=C2N=CN=C3N)[C@H](O)[C@@H]1OP(=O)([O-])[O-]
- CoA (MNXM727276; chebi:57287), C21H32N7O16P3S, charge -4, SMILES CC(C)(COP(=O)([O-])OP(=O)([O-])OC[C@H]1O[C@@H](N2C=NC3=C2N=CN=C3N)[C@H](O)[C@@H]1OP(=O)([O-])[O-])[C@@H](O)C(=O)NCCC(=O)NCCS
- O2 (MNXM735438; chebi:15379), O2, charge 0, SMILES O=O
- NAD(+) (MNXM8; chebi:57540), C21H26N7O14P2, charge -1, SMILES NC(=O)C1=CC=C[N+]([C@@H]2O[C@H](COP(=O)([O-])OP(=O)([O-])OC[C@H]3O[C@@H](N4C=NC5=C4N=CN=C5N)[C@H](O)[C@@H]3O)[C@@H](O)[C@H]2O)=C1
- H2O (WATER; mnx:WATER), H2O, charge 0, SMILES [H]O[H]

The same reaction in each source database:
- BiGG: Hydrogen peroxide + H+ + Nicotinamide adenine dinucleotide - reduced + Propanoyl-CoA + 4,8,12-Trimethyl Tridecanoyl Coenzyme A = Coenzyme A + H2O H2O + Nicotinamide adenine dinucleotide + O2 O2 + Pristanoyl-CoA; 2,6,10,14-tetramethylpentadecanoyl-CoA
- VMH: Nicotinamide adenine dinucleotide + Coenzyme A + O2 + Water + pristanoyl coa => h + Nicotinamide adenine dinucleotide - reduced + Hydrogen peroxide + Propanoyl-CoA + 4,8,12-trimethyl tridecanoylcoa

Names: Fatty Acid Beta Oxidation (C15Br->C13Br), Peroxisomal

Source identifiers: BiGG FAOXC15BRC13BRx, VMH FAOXC15BRC13BRx
MetaNetX MNXR157346
